EMDP (cpd16461) in ModelSEED biochemistry

formula C19H21N, charge 0, mass 263.0; SMILES CCC1=NC(C)CC1(c1ccccc1)c1ccccc1; InChIKey UPZKJIHNKKJIKX-UHFFFAOYSA-N

Synonyms: 2-Ethyl-5-methyl-3,3-diphenyl-1-pyrroline

KEGG C16660

Formed in:
- 2-Ethylidene-1,5-dimethyl-3,3-diphenylpyrrolidine => EMDP (rxn39894)
Consumed in:
- EMDP => EDDP (rxn11867, EC 1.14.14.1)